MNXR183113: reaction in the MetaNetX namespace

Reaction: D-galactose = (Gal)1(*)2 + H2O
Not balanced or not checked.

The same reaction in each source database:
- ModelSEED rxn39649: H2O + (Gal)1(*)2 = Galactose
